Peptidoglycan recycling in Erwinia tasmaniensis (strain DSM 17950 / CFBP 7177 / CIP 109463 / NCPPB 4357 / Et1/99)

Class: Cell wall biogenesis

Member: Anhydro-N-acetylmuramic acid kinase, gene anmK (ETA_17890), UniProt B2VEN5, EC 2.7.1.170
  1,6-anhydro-N-acetyl-beta-muramate + ATP + H2O = N-acetyl-D-muramate 6-phosphate + ADP + H(+) [RHEA:24952]
  Function: Catalyzes the specific phosphorylation of 1,6-anhydro-N-acetylmuramic acid (anhMurNAc) with the simultaneous cleavage of the 1,6-anhydro ring, generating MurNAc-6-P. Is required for the utilization of anhMurNAc either imported from the medium or derived from its own cell wall murein, and thus plays a role in cell wall recycling.
  Evidence for the pathway: by sequence model
Member: N-acetylmuramic acid 6-phosphate etherase, gene murQ (ETA_10030), UniProt B2VEB1, EC 4.2.1.126
  N-acetyl-D-muramate 6-phosphate + H2O = N-acetyl-D-glucosamine 6-phosphate + (R)-lactate [RHEA:26410]
  Function: Specifically catalyzes the cleavage of the D-lactyl ether substituent of MurNAc 6-phosphate, producing GlcNAc 6-phosphate and D-lactate. Together with AnmK, is also required for the utilization of anhydro-N-acetylmuramic acid (anhMurNAc) either imported from the medium or derived from its own cell wall murein, and thus plays a role in cell wall recycling.
  Evidence for the pathway: by sequence model
Member: N-acetyl-D-glucosamine kinase, gene nagK (ETA_19760), UniProt B2VDQ9, EC 2.7.1.59
  N-acetyl-D-glucosamine + ATP = N-acetyl-D-glucosamine 6-phosphate + ADP + H(+) [RHEA:17417]
  Evidence for the pathway: by sequence model
Member: Beta-hexosaminidase, gene nagZ (ETA_20090), UniProt B2VDM3, EC 3.2.1.52
  Hydrolysis of terminal non-reducing N-acetyl-D-hexosamine residues in N-acetyl-beta-D-hexosaminides.
  Location: Cytoplasm
  Evidence for the pathway: by sequence model
